UDP-N-acetylglucosamine biosynthesis

Organism: Saccharomyces cerevisiae S288C
Source: YeastCyc 27.5

Identifier: UDPNAGSYN-YEAST-PWY
Synonyms: UDP-GlcNAc biosynthesis
Pathway class: Amide, Amidine, Amine, and Polyamine Biosynthesis
Evidence: computational, experimental
References: PMID 2656689, 9867860, 8174553, 9603950, 16408321

Reactions in order:
1. β-D-fructofuranose 6-phosphate + L-glutamine <=> D-glucosamine 6-phosphate + L-glutamate (EC 2.6.1.16; L-GLN-FRUCT-6-P-AMINOTRANS-RXN)
   enzyme: glucoseamine-6-phosphate synthase, encoded by GFA1 (YKL104C)
   enzyme: putative glutamine--fructose-6-phosphate transaminase, encoded by YMR084W
2. D-glucosamine 6-phosphate + acetyl-CoA => N-acetyl-D-glucosamine 6-phosphate + H+ + coenzyme A (EC 2.3.1.4; GLUCOSAMINEPNACETYLTRANS-RXN)
   enzyme: glucosamine-6-phosphate N-acetyltransferase, encoded by GNA1 (YFL017C); Km acetyl-CoA 228 µM, D-glucosamine 6-phosphate 124 µM; evidence: experimental, PMID 9867860, 11278591. Note: The yeast enzyme is specific for glucosamine-6-phosphate and acetyl-CoA as substrates. Reviewed in [PMID 16408321]. In Saccharomyces cerevisiae the enzyme is essential and deletion of its encoding gene is lethal [PMID 9867860].  Kinetic values given are for the wild-type, recombinant glucosamine-6-phosphate N-acetyltransferase 1 from Saccharomyces cerevisiae expressed in Escherichia coli as a glutathione S-transferase fusion protein [PMID 9867860].
3. N-acetyl-D-glucosamine 6-phosphate => N-acetyl-α-D-glucosamine 1-phosphate (EC 5.4.2.3; PHOSACETYLGLUCOSAMINEMUT-RXN)
   enzyme: N-acetylglucosamine-phosphate mutase, encoded by PCM1 (YEL058W); evidence: experimental, PMID 8174553. Note: Phosphoacetylglucosamine mutase catalyzes the interconversion of N-acetylglucosamine-6-phosphate and N-acetylglucosamine-1-phosphate. Overexpression of gene AGM1 on a multi-copy plasmid in Saccharomyces cerevisiae followed by assay of N-acetylglucosamine-phosphate mutase activity in crude extracts demonstrated its identity [PMID 8174553].
4. H+ + N-acetyl-α-D-glucosamine 1-phosphate + UTP => UDP-N-acetyl-α-D-glucosamine + diphosphate (EC 2.7.7.23; NAG1P-URIDYLTRANS-RXN)
   enzyme: UDP-N-acetylglucosamine pyrophosphorylase, encoded by QRI1 (YDL103C); evidence: experimental, PMID 9603950. Note: Purified, recombinant UDP-N-acetylglucosamine pyrophosphorylase expressed as a glutathione S-transferase fusion protein was shown to catalyze the UTP-dependent conversion of N-acetylglucosamine-1-phosphate to UDP-N-acetylglucosamine. ATP, GTP, and CTP were not substrates for the reaction. Other substrates not utilized included N-acetylglucosamine-6-phosphate, galzctose-1-phosphate, and mannose-1-phosphate. However, the enzyme could use glucose-1-phosphate with much less efficiency [PMID 9603950].

Genes (5): GFA1, YMR084W, GNA1, PCM1, QRI1
